Candidate Homo sapiens genes, from OCR of the figure and alias matching: NOS1, SGCB, GUCY1A2, GUCY1A1, GUCY1B1, GUCY1B2, EPHB2, MAPK1, MAPK3, CRH, C1QL1

Caption: A model of signaling pathway whereby hippocampal nNOS mediates stress-related depressive behaviors of glucocorticoids. Stress-induced glucocorticoids release, acting via MR, stimulates hippocampal nNOS expression and, in turn, leads to GR downregulation by cGMP-dependent and cGMP-independent mechanisms. This modification causes CRF upregulation in the hypothalamus, thereby modulating stress-related depressive behaviors.
Paper: Hippocampal Neuronal Nitric Oxide Synthase Mediates the Stress-Related Depressive Behaviors of Glucocorticoids by Downregulating Glucocorticoid Receptor. Qi-Gang Zhou, et al. J Neurosci. 2011 May 25;31(21):7579-7590. PMC6633122, F8
Pathway figure: A model of signaling pathway whereby hippocampal nNOS mediates stress-related depressive behaviors of glucocorticoids
